YKT6 (Homo sapiens): relations recorded in Comparative Toxicogenomics Database
This database curates links between chemicals and genes. Its gene-to-gene pairs are inferred by rule, often only because both genes are linked to the same chemical, so the cited papers may not show a direct effect.

YKT6 has its expression controlled by NOG [PMID 27188386].
YKT6 has its state changed by ABCC1 [PMID 12018890, 23052202, 26598702]; AQP9 [PMID 15336539, 16968895, 19100828, 23563754, 25953102, 26598702]; CSF3 [PMID 22940758, 26598702]; SLC2A1 [PMID 17064664, 26598702].
YKT6 is affected by Arsenic [PMID 25304211]; Arsenic Trioxide [PMID 25419056, 26598702]; Bisphenol B [PMID 34186270]; FR900359 [PMID 37730182]; acrylamide [PMID 32763439]; all-trans-retinoic acid [PMID 15498508]; aristolochic acid A [PMID 33212167]; beauvericin [PMID 32407736]; bisphenol F [PMID 34186270]; cobalt dichloride [PMID 19376846]; copper(II) sulfate [PMID 19549813]; cyclosporin A [PMID 20106945, 25562108]; dorsomorphin [PMID 27188386]; enniatin [PMID 32407736]; ivermectin [PMID 32959892]; menadione [PMID 20044591]; methylarsonous acid [PMID 23487506]; methylmercury chloride [PMID 28001369]; paracetamol [PMID 22230336, 29067470]; phenylmercury acetate [PMID 26272509, 27188386]; ribonucleotide; rotenone [PMID 33512557]; tamibarotene [PMID 15498508]; testosterone enanthate [PMID 17440010]; valproic acid [PMID 17292431, 23179753, 25979313, 28001369].